Hmg20a: innate immunity interactions
Curated in InnateDB. Organism: Mus musculus.

Hmg20a interacts with Ipo13 (physical association). anti bait coimmunoprecipitation, testis, PMID 27993670